Acetyl-CoA biosynthesis in Shewanella sp. (strain W3-18-1)

Class: Metabolic intermediate biosynthesis

Sub-pathway: acetyl-CoA from acetate
Step 1 of 2: Acetate kinase, gene ackA (Sputw3181_1628), UniProt A1RIH0, EC 2.7.2.1
  acetate + ATP = acetyl phosphate + ADP [RHEA:11352]
  Cofactors: Mg(2+), Mn(2+)
  Location: Cytoplasm
  Evidence for the pathway: by sequence model
